Stimulation of iNOS production by Pln is dependent on the IFNG signaling pathway
Pneumolysin, a Protein Toxin of Streptococcus pneumoniae, Induces Nitric Oxide Production from Macrophages. Johann S. Braun, et al. Infect Immun. 1999 Aug;67(8):3750-3756. PMC96649, F4

Stimulation of iNOS production by Pln is dependent on the IFN-γ signaling pathway. Peritoneally derived inflammatory macrophages were isolated from wild-type, IRF-1−/−, or IFN-γR−/− mice as described in Materials and Methods. Wild-type cells derived from C57BL/6 or 129/BL6 mice responded in similar fashions to the stimulants indicated. Wild-type results shown are from cells derived from C57BL/6 mice. Cells were stimulated with the different agents shown at the top of each panel for 18 h, and cell lysates were prepared. iNOS (A) and IRF-1 (B) were detected by immunoblotting. The adapter protein Grb-2, whose levels do not fluctuate in macrophages (), was used as a loading control and was detected by immunoblotting (C). Panel D shows a simplified diagram of some of the key components required for iNOS expression. Note that in the highest concentrations of Pln, there is less total protein loaded, which reflects Pln-induced toxicity to the cells. The molecular masses of the proteins are as follows: iNOS, ∼130 kDa; IRF-1, ∼43 kDa; and Grb-2, ∼26 kDa. Final concentrations of agonists used were as follows: LPS, 50 and 200 ng/ml; IFN-γ, 2 ng/ml in all cases; and recombinant Pln, 1.25, 2.5, 5, and 12.5 μg/ml. Data are representative of two independent experiments.

Text mining of the figure suggests these Homo sapiens genes: JAK1, JAK2, STAT1, IRF1, NOS2
